Organism: Homo sapiens
Type: enzyme
EC: 2.7.11.22
Domains: Pkinase (PF00069)

Associated metabolites:
Adenosine triphosphate; ADP

Gene Ontology:
Function: nucleotide binding; protein serine/threonine kinase activity; protein kinase activity; purine nucleotide binding; atp binding; adenyl nucleotide binding; kinase activity; binding; catalytic activity; transferase activity; transferase activity, transferring phosphorus-containing groups
Process: biopolymer metabolism; biopolymer modification; protein modification; physiological process; metabolism; macromolecule metabolism; protein amino acid phosphorylation

References:
PMID 12690205, PMID 12477932

Protein: PFTAIRE protein kinase 1 (PFTAIRE protein kinase 1, isoform CRA_c) (cDNA FLJ75582, highly similar to Homo sapiens PFTAIRE protein kinase 1 (PFTK1), mRNA) (gene PFTK1, UniProt O94921, HMDBP09518)